Negative modulator of initiation of replication (seqA, b0687, UniProt P0AFY8)

Organism: Escherichia coli K-12 MG1655
General function: regulation of transcription, DNA-templated
Specific function: Negative regulator of replication initiation, which contributes to regulation of DNA replication and ensures that replication initiation occurs exactly once per chromosome per cell cycle. Binds to pairs of hemimethylated GATC sequences in the oriC region, thus preventing assembly of replication proteins and re-initiation at newly replicated origins. Repression is relieved when the region becomes fully methylated. Can also bind to hemimethylated GATC sequences outside of oriC region. Binds, with less affinity, to fully methylated GATC sites and affects timing of replication. May play a role in chromosome organization and gene regulation.

Gene Ontology:
Function: cytoplasm; DNA binding; identical protein binding; negative regulation of DNA-dependent DNA replication initiation; regulation of transcription, DNA-templated